P1a-P1a:*-C6a:C1b+O1c+O3b-C1b+O1c+O3b
KEGG reaction class RC02374 (atom-type changes at the reaction centre, the different atoms and the matched atoms)

[Substrate-product pairs]
  3-(Hydrohydroxyphosphoryl)pyruvate / Carboxyphosphonopyruvate

[Reactions]
  Carboxyphosphonopyruvate <=> 3-(Hydrohydroxyphosphoryl)pyruvate + CO2 (R08869)

[Orthologs]
  carboxyvinyl-carboxyphosphonate phosphorylmutase [EC:2.7.8.23] (K12909)
